Roles of the Mevalonate Pathway and Cholesterol Trafficking in Pulmonary Host Defense
Roles of the Mevalonate Pathway and Cholesterol Trafficking in Pulmonary Host Defense. Kristin A. Gabor, et al. Curr Mol Pharmacol. 2017;10(1):27-45. PMC6026538, Figure 1

Cholesterol is metabolized to oxysterols after internalization via cell surface receptors (LDLR, scavenger receptors) or biosynthesis from acetyl-CoA via the mevalonate pathway. Oxysterols activate LXR transcription factors, and, along with cholesterol, inhibit the SREBP transcription factors. LXRs heterodimerize with RXR and induce target genes that promote cellular cholesterol efflux (e.g. ABCA1, ABCG1) and degradation of LDLR, thereby reducing intracellular cholesterol. SREBPs, activated during sterol deficit, promote sterol accumulation by inducing LDLR and many of the enzymes of the mevalonate pathway. Extracellularly, cholesterol is trafficked on lipoproteins. The liver produces and releases VLDL, which is modified into LDL, serving as the major vehicle for cholesterol delivery to peripheral tissues via its receptor, LDLR. Cellular cholesterol effluxed to lipoprotein acceptors (e.g., HDL) via ABCA1/ABCG1 is ultimately taken up by the liver via SR-BI before conversion into bile acids for release in the feces, completing the pathway of ‘reverse cholesterol transport’. ABCA, ATP Binding Cassette; HDL, high density lipoprotein; LDLR, low density lipoprotein receptor; LXR, liver X receptor; RXR, retinoid X receptor; SR-BI, scavenger receptor B-I; SREBP, sterol response element binding protein; VLDL, very low density lipoprotein.

Automatic matches of the figure's words to Homo sapiens gene names (unchecked): APOE, RXRA, SCARB1, CLU, RXRG, LDLR, NPC1, RXRB, ALB, ABCG1, APOA1, ABCA1, APOA2
